Curated chemical-gene interactions, Comparative Toxicogenomics Database (part 2 of 10)
Organism: Mus musculus

- rottlerin inhibits the reaction [the compound affects the localization of BAX protein] (PMID 21633170)
- salubrinal promotes the reaction [the compound results in increased expression of BAX protein] (PMID 21616140)
- salvianolic acid B inhibits the reaction [the compound results in increased expression of BAX protein] (PMID 33952797)
- SIRT3 protein promotes the reaction [Metformin inhibits the reaction [the compound results in increased expression of BAX mRNA]] (PMID 36800006)
- SIRT3 protein promotes the reaction [Metformin inhibits the reaction [the compound results in increased expression of BAX protein]] (PMID 36800006)
- 6-chloro-2,3,4,9-tetrahydro-1H-carbazole-1-carboxamide inhibits the reaction [Resveratrol inhibits the reaction [the compound results in increased expression of BBC3 protein]] (PMID 21593185)
- BBC3 protein affects the susceptibility to the compound (PMID 20477944)
- erdosteine inhibits the reaction [the compound results in increased expression of BBC3 protein] (PMID 26193055)
- MSH2 protein promotes the reaction [the compound results in increased expression of BBC3 protein] (PMID 21285353)
- pifithrin inhibits the reaction [6-chloro-2,3,4,9-tetrahydro-1H-carbazole-1-carboxamide inhibits the reaction [Resveratrol inhibits the reaction [the compound results in increased expression of BBC3 protein]]] (PMID 21593185)
- Resveratrol inhibits the reaction [the compound results in increased expression of BBC3 protein] (PMID 21593185)
- SB 216763 inhibits the reaction [the compound results in increased expression of BBC3 protein] (PMID 24560772)
- Acetylcysteine inhibits the reaction [the compound results in decreased expression of BCL2 protein] (PMID 21616140)
- Acetylcysteine inhibits the reaction [salubrinal promotes the reaction [the compound results in decreased expression of BCL2 protein]] (PMID 21616140)
- ambrisentan inhibits the reaction [the compound results in decreased expression of BCL2 protein] (PMID 39892498)
- anemoside B4 inhibits the reaction [the compound results in decreased expression of BCL2 protein] (PMID 32991863)
- apelin-13 peptide inhibits the reaction [the compound results in decreased expression of BCL2 protein] (PMID 37395757)
- Aspirin inhibits the reaction [the compound results in decreased expression of BCL2 mRNA] (PMID 37179038)
- Aspirin inhibits the reaction [the compound results in decreased expression of BCL2 protein] (PMID 37179038)
- BCL2 protein affects the susceptibility to the compound (PMID 15746559)
- [the compound co-treated with TNF protein] results in decreased expression of BCL2 mRNA (PMID 23103562)
- Curcumin inhibits the reaction [the compound results in decreased expression of BCL2 protein] (PMID 36178099)
- ferrostatin-1 inhibits the reaction [the compound results in decreased expression of BCL2 protein] (PMID 38056807)
- hesperetin promotes the reaction [the compound results in increased expression of BCL2 protein] (PMID 31153982)
- IL6 gene mutant form promotes the reaction [the compound results in increased expression of BCL2 mRNA] (PMID 19833167)
- Inositol inhibits the reaction [the compound results in decreased expression of BCL2 protein] (PMID 37863467)
- Lithium Chloride inhibits the reaction [the compound results in decreased expression of BCL2 protein] (PMID 31220555)
- Luteolin inhibits the reaction [the compound results in decreased expression of BCL2 protein] (PMID 38103742)
- nutlin 3 inhibits the reaction [the compound results in decreased expression of BCL2 protein] (PMID 32856486)
- PARK7 protein affects the reaction [the compound results in decreased expression of BCL2 protein] (PMID 36965608)
- Quercetin inhibits the reaction [the compound results in decreased expression of BCL2 protein] (PMID 38490643)
- rosamultin inhibits the reaction [the compound results in decreased expression of BCL2 protein] (PMID 34533242)
- Rosiglitazone inhibits the reaction [the compound results in decreased expression of BCL2 protein] (PMID 38056807)
- Rosmarinic Acid inhibits the reaction [the compound results in decreased expression of BCL2 protein] (PMID 21526214)
- salubrinal promotes the reaction [the compound results in decreased expression of BCL2 protein] (PMID 21616140)
- [sarpogrelate co-treated with Carbidopa] inhibits the reaction [the compound results in decreased expression of BCL2 protein] (PMID 34560070)
- sarpogrelate inhibits the reaction [the compound results in decreased expression of BCL2 protein] (PMID 34560070)
- [SLC39A8 protein results in increased susceptibility to the compound] which results in decreased expression of BCL2 protein (PMID 30342059)
- Streptozocin inhibits the reaction [the compound results in increased expression of BCL2 protein] (PMID 25665769)
- 4-methyl-N1-(3-phenylpropyl)benzene-1,2-diamine inhibits the reaction [the compound results in increased expression of BCL2A1A mRNA] (PMID 26546572)
- 6-chloro-2,3,4,9-tetrahydro-1H-carbazole-1-carboxamide inhibits the reaction [Resveratrol inhibits the reaction [the compound results in decreased expression of BCL2L1]] (PMID 21593185)
- [the compound co-treated with TNF protein] results in decreased expression of BCL2L1 mRNA (PMID 23103562)
- [CLPTM1L mutant form results in decreased expression of BCL2L1 protein] which results in increased susceptibility to the compound (PMID 24366883)
- erdosteine inhibits the reaction [the compound results in decreased expression of BCL2L1 mRNA] (PMID 26193055)
- erdosteine inhibits the reaction [the compound results in decreased expression of BCL2L1 protein] (PMID 26193055)
- IL6 gene mutant form promotes the reaction [the compound results in increased expression of BCL2L1 mRNA] (PMID 19833167)
- IL6 gene mutant form promotes the reaction [the compound results in increased expression of BCL2L1 protein] (PMID 19833167)
- pifithrin inhibits the reaction [6-chloro-2,3,4,9-tetrahydro-1H-carbazole-1-carboxamide inhibits the reaction [Resveratrol inhibits the reaction [the compound results in decreased expression of BCL2L1]]] (PMID 21593185)
- Resveratrol inhibits the reaction [the compound results in decreased expression of BCL2L1] (PMID 21593185)
- SIRT1 mutant form inhibits the reaction [Resveratrol inhibits the reaction [the compound results in decreased expression of BCL2L1]] (PMID 21593185)
- [the compound co-treated with TNF protein] results in increased expression of BCL2L15 mRNA (PMID 23103562)
- [Etoposide co-treated with the compound co-treated with Bleomycin] results in decreased expression of BCL6B mRNA (PMID 29733421)
- Melatonin inhibits the reaction [the compound results in decreased expression of BDH2 mRNA] (PMID 35367536)
- BDKRB2 gene mutant form inhibits the reaction [the compound results in increased expression of IL1B mRNA] (PMID 24975837)
- BDKRB2 gene mutant form inhibits the reaction [the compound results in increased expression of TNF mRNA] (PMID 24975837)
- BDKRB2 gene mutant form results in decreased susceptibility to the compound (PMID 24975837)
- BDKRB2 gene results in increased susceptibility to the compound (PMID 24975837)
- [the compound co-treated with Arsenic Trioxide] results in increased expression of BECN1 protein (PMID 31149761)
- ginsenoside Rg3 inhibits the reaction [the compound results in decreased expression of BECN1 protein] (PMID 34423507)
- PARK7 protein affects the reaction [the compound results in increased expression of BECN1 protein] (PMID 36965608)
- [the compound co-treated with TNF protein] results in decreased expression of BIRC3 mRNA (PMID 23103562)
- [the compound co-treated with TNF protein] results in decreased expression of BIRC6 mRNA (PMID 23103562)
- BMI1 protein inhibits the reaction [the compound results in increased expression of TRP53 mRNA] (PMID 39608515)
- BMI1 protein inhibits the reaction [the compound results in increased expression of TRP53 protein] (PMID 39608515)
- BMI1 protein promotes the reaction [the compound results in decreased expression of CTNNB1 protein] (PMID 39608515)
- BMI1 protein promotes the reaction [the compound results in increased expression of GSK3B mRNA] (PMID 39608515)
- the compound inhibits the reaction [BMI1 protein results in increased expression of CTNNB1 mRNA] (PMID 39608515)
- the compound promotes the reaction [BMI1 protein results in increased expression of GSK3B protein] (PMID 39608515)
- Lithium Chloride inhibits the reaction [the compound results in decreased expression of BMI1 protein] (PMID 39608515)
- Lithium Chloride promotes the reaction [PTC-209 inhibits the reaction [the compound results in increased expression of BMI1 mRNA]] (PMID 39608515)
- PTC-209 inhibits the reaction [the compound results in increased expression of BMI1 mRNA] (PMID 39608515)
- PTC-209 promotes the reaction [the compound results in decreased expression of BMI1 protein] (PMID 39608515)
- BRCA1 results in decreased susceptibility to the compound (PMID 21771338)
- [7-hydroxystaurosporine results in decreased activity of [CHEK1 protein co-treated with BSCL2 protein]] inhibits the reaction [the compound results in increased expression of CHEK2 mRNA] (PMID 22003191)
- TRP53 protein affects the reaction [the compound results in increased expression of BTG2 mRNA] (PMID 22003191)
- [the compound co-treated with RELB mutant form co-treated with TNF protein] results in decreased expression of CAMK2D mRNA (PMID 23625948)
- [the compound co-treated with RELB mutant form co-treated with TNF protein] results in decreased expression of CAR5B mRNA (PMID 23625948)
- 4-methyl-N1-(3-phenylpropyl)benzene-1,2-diamine inhibits the reaction [the compound results in increased expression of CARD10 mRNA] (PMID 26546572)
- 4-methyl-N1-(3-phenylpropyl)benzene-1,2-diamine inhibits the reaction [the compound results in increased expression of CARD11 mRNA] (PMID 26546572)
- CARM1 protein affects the reaction [the compound results in increased cleavage of CASP3 protein] (PMID 31256211)
- CARM1 protein affects the reaction [the compound results in increased cleavage of CASP9 protein] (PMID 31256211)
- CARM1 protein affects the reaction [the compound results in increased cleavage of PARP1 protein] (PMID 31256211)
- CARM1 protein affects the reaction [the compound results in increased expression of DDIT3 protein] (PMID 31256211)
- CARM1 protein affects the reaction [the compound results in increased phosphorylation of TRP53 protein] (PMID 31256211)
- 3-(5-(2,3-dichlorophenyl)-1H-tetrazol-1-yl)methylpyridine inhibits the reaction [the compound results in increased expression of CASP1 protein] (PMID 25308879)
- 4-methyl-N1-(3-phenylpropyl)benzene-1,2-diamine inhibits the reaction [the compound results in increased expression of CASP1 mRNA] (PMID 26546572)
- [the compound co-treated with RELB mutant form co-treated with TNF protein] results in decreased expression of CASP1 mRNA (PMID 23625948)
- ginsenoside Rg3 inhibits the reaction [the compound results in increased expression of CASP1 protein] (PMID 34423507)
- Rosmarinic Acid inhibits the reaction [the compound results in increased activity of CASP1 protein] (PMID 21526214)
- Acetylcysteine inhibits the reaction [salubrinal promotes the reaction [the compound results in increased cleavage of CASP12 protein]] (PMID 21616140)
- [the compound co-treated with RELB mutant form co-treated with TNF protein] results in decreased expression of CASP12 mRNA (PMID 23625948)
- salubrinal promotes the reaction [the compound results in increased cleavage of CASP12 protein] (PMID 21616140)
- pifithrin inhibits the reaction [the compound results in increased activity of CASP2 protein] (PMID 15983031)
- 2-tert-butylhydroquinone inhibits the reaction [the compound results in increased cleavage of CASP3 protein] (PMID 32428544)
- 3-(4-dimethylamino-naphthalen-1-ylmethylene)-1,3-dihydro-indol-2-one promotes the reaction [the compound results in increased cleavage of CASP3 protein] (PMID 34658261)
- 3-(5-(2,3-dichlorophenyl)-1H-tetrazol-1-yl)methylpyridine inhibits the reaction [the compound results in increased expression of CASP3 protein] (PMID 25308879)
- [5-aminoisoquinoline co-treated with the compound] results in increased expression of CASP3 protein (PMID 24676941)
- 6-chloro-2,3,4,9-tetrahydro-1H-carbazole-1-carboxamide inhibits the reaction [Resveratrol inhibits the reaction [the compound results in increased cleavage of and results in increased activity of CASP3 protein]] (PMID 21593185)
- 8-(4-chloro-phenylthio)-2'-O-methyladenosine-3'-5'-cyclic monophosphate inhibits the reaction [the compound results in increased cleavage of and results in increased activity of CASP3 protein] (PMID 21745194)
- acetovanillone inhibits the reaction [the compound results in increased activity of CASP3 protein] (PMID 22147442)
- Acetylcysteine inhibits the reaction [the compound results in increased cleavage of CASP3 protein] (PMID 21616140)
- Acetylcysteine inhibits the reaction [the compound results in increased expression of CASP3 protein modified form] (PMID 29454061)
- [Acetylcysteine results in decreased abundance of Reactive Oxygen Species] inhibits the reaction [the compound results in increased expression of CASP3 protein modified form] (PMID 29454061)
- ambrisentan inhibits the reaction [the compound results in increased expression of CASP3 protein] (PMID 39892498)
- anemoside B4 inhibits the reaction [the compound results in increased cleavage of CASP3 protein] (PMID 32991863)
- apelin-13 peptide inhibits the reaction [the compound results in increased cleavage of CASP3 protein] (PMID 37395757)
- arachidonyl-2-chloroethylamide inhibits the reaction [the compound results in increased cleavage of CASP3 protein] (PMID 31256211)
- Aspirin inhibits the reaction [the compound results in increased expression of CASP3 protein] (PMID 37179038)
- aucubin inhibits the reaction [the compound results in increased cleavage of CASP3 protein] (PMID 32504734)
- Carnosine inhibits the reaction [the compound results in increased expression of and results in increased cleavage of CASP3 protein] (PMID 29191451)
- Carvedilol inhibits the reaction [the compound results in increased cleavage of and results in increased activity of CASP3 protein] (PMID 24012798)
- Catechin inhibits the reaction [the compound results in increased cleavage of CASP3 protein] (PMID 20883750)
- CDKN1A protein inhibits the reaction [the compound results in increased cleavage of CASP3 protein] (PMID 21325496)
- Chlorogenic Acid inhibits the reaction [the compound results in increased cleavage of CASP3 protein] (PMID 25043994)
- Chloroquine inhibits the reaction [trichostatin A inhibits the reaction [the compound results in increased expression of CASP3 protein modified form]] (PMID 29476062)
- Chloroquine promotes the reaction [the compound results in increased expression of CASP3 protein modified form] (PMID 29476062)
- [the compound co-treated with Vinorelbine] results in increased activity of CASP3 protein (PMID 21544650)
- the compound promotes the reaction [Sildenafil Citrate results in increased cleavage of CASP3 protein] (PMID 38059649)
- the compound results in increased cleavage of and results in increased activity of CASP3 protein (PMID 21593185, 21745194, 24012798)
- the compound results in increased cleavage of and results in increased expression of CASP3 protein (PMID 23770416)
- the compound results in increased expression of and results in increased cleavage of CASP3 protein (PMID 29191451, 37087747)
- coenzyme Q10 inhibits the reaction [the compound results in increased expression of CASP3 protein] (PMID 20510337)
- Colforsin inhibits the reaction [the compound results in increased cleavage of and results in increased activity of CASP3 protein] (PMID 21745194)
- Curcumin inhibits the reaction [the compound results in increased expression of CASP3 protein] (PMID 36178099)
- cyclohexyl carbamic acid 3'-carbamoylbiphenyl-3-yl ester inhibits the reaction [the compound results in increased cleavage of CASP3 protein] (PMID 31256211)
- erdosteine inhibits the reaction [the compound results in increased cleavage of CASP3 protein] (PMID 26193055)
- hesperetin inhibits the reaction [the compound results in increased cleavage of CASP3 protein] (PMID 31153982)
- IL6 inhibits the reaction [the compound results in increased cleavage of CASP3 protein] (PMID 21570986)
- Imatinib Mesylate inhibits the reaction [the compound results in increased cleavage of CASP3 protein] (PMID 35219798)
- Inositol inhibits the reaction [the compound results in increased activity of CASP3 protein] (PMID 37863467)
- Isoproterenol inhibits the reaction [the compound results in increased cleavage of and results in increased activity of CASP3 protein] (PMID 21745194)
- Linagliptin inhibits the reaction [the compound results in increased cleavage of CASP3 protein] (PMID 32567747)
- Luteolin inhibits the reaction [the compound results in increased cleavage of and results in increased expression of CASP3 protein] (PMID 23770416)
- madecassoside inhibits the reaction [the compound results in increased expression of and results in increased cleavage of CASP3 protein] (PMID 37087747)
- MAP2K1 protein promotes the reaction [the compound results in increased activity of CASP3 protein] (PMID 20547441)
- Melatonin inhibits the reaction [the compound results in increased expression of CASP3 protein modified form] (PMID 35367536)
- Metoclopramide inhibits the reaction [the compound results in increased activity of CASP3 protein] (PMID 29027213)
- nutlin 3 inhibits the reaction [the compound results in increased cleavage of CASP3 protein] (PMID 32856486)
- Oleanolic Acid inhibits the reaction [the compound results in increased cleavage of CASP3 protein] (PMID 31306688)
- PAK2 protein modified form promotes the reaction [the compound results in increased activity of CASP3 protein] (PMID 21499899)
- PARK7 protein affects the reaction [the compound results in increased cleavage of CASP3 protein] (PMID 36965608)
- pevonedistat inhibits the reaction [the compound results in increased cleavage of CASP3 protein] (PMID 34476871)
- pevonedistat inhibits the reaction [the compound results in increased expression of CASP3 mRNA] (PMID 34476871)
- pifithrin inhibits the reaction [6-chloro-2,3,4,9-tetrahydro-1H-carbazole-1-carboxamide inhibits the reaction [Resveratrol inhibits the reaction [the compound results in increased cleavage of and results in increased activity of CASP3 protein]]] (PMID 21593185)
- PRMT3 protein affects the reaction [the compound results in increased cleavage of CASP3 protein] (PMID 31256211)
- Quercetin inhibits the reaction [the compound results in increased cleavage of CASP3 protein] (PMID 38490643)
- RAPGEF3 mutant form inhibits the reaction [Isoproterenol inhibits the reaction [the compound results in increased cleavage of and results in increased activity of CASP3 protein]] (PMID 21745194)
- Resveratrol inhibits the reaction [the compound results in increased cleavage of and results in increased activity of CASP3 protein] (PMID 21593185)
- rosamultin inhibits the reaction [the compound results in increased cleavage of CASP3 protein] (PMID 34533242)
- Rosmarinic Acid inhibits the reaction [the compound results in increased activity of CASP3 protein] (PMID 21526214)
- Rutin inhibits the reaction [the compound results in increased cleavage of CASP3 protein] (PMID 35304134)
- salubrinal promotes the reaction [the compound results in increased activity of CASP3 protein] (PMID 21616140)
- salubrinal promotes the reaction [the compound results in increased cleavage of CASP3 protein] (PMID 21616140)
- [sarpogrelate co-treated with Carbidopa] inhibits the reaction [the compound results in increased cleavage of CASP3 protein] (PMID 34560070)
- sarpogrelate inhibits the reaction [the compound results in increased cleavage of CASP3 protein] (PMID 34560070)
- Sildenafil Citrate promotes the reaction [the compound results in increased cleavage of CASP3 protein] (PMID 38059649)
- SIRT3 protein promotes the reaction [Metformin inhibits the reaction [the compound results in increased cleavage of CASP3 protein]] (PMID 36800006)
- [SLC39A8 protein results in increased susceptibility to the compound] which results in increased cleavage of CASP3 protein (PMID 30342059)
- Sodium Acetate inhibits the reaction [the compound results in increased cleavage of CASP3 protein] (PMID 36372261)
- Streptozocin inhibits the reaction [the compound results in increased expression of CASP3 protein] (PMID 25665769)
- Thioctic Acid inhibits the reaction [the compound results in increased activity of CASP3 protein] (PMID 21763304)
- TIMD2 promotes the reaction [the compound results in increased expression of CASP3 protein modified form] (PMID 20702592)
- trichostatin A inhibits the reaction [the compound results in increased activity of CASP3 protein] (PMID 29476062)
- trichostatin A inhibits the reaction [the compound results in increased expression of CASP3 protein modified form] (PMID 29476062)
- PAK2 protein modified form promotes the reaction [the compound results in increased activity of CASP6 protein] (PMID 21499899)
- [the compound co-treated with Vinorelbine] results in decreased expression of CASP7 mRNA (PMID 21544650)
- PAK2 protein modified form promotes the reaction [the compound results in increased activity of CASP7 protein] (PMID 21499899)
- Sodium Acetate inhibits the reaction [the compound results in increased cleavage of CASP7 protein] (PMID 36372261)
- 4-methyl-N1-(3-phenylpropyl)benzene-1,2-diamine inhibits the reaction [the compound results in increased expression of CASP8 mRNA] (PMID 26546572)
- Carnosine inhibits the reaction [the compound results in increased cleavage of CASP8 protein] (PMID 29191451)
- Acetylcysteine inhibits the reaction [the compound results in increased cleavage of CASP9 protein] (PMID 21616140)
- Acetylcysteine inhibits the reaction [salubrinal promotes the reaction [the compound results in increased cleavage of CASP9 protein]] (PMID 21616140)
- anemoside B4 inhibits the reaction [the compound results in increased cleavage of CASP9 protein] (PMID 32991863)
- arachidonyl-2-chloroethylamide inhibits the reaction [the compound results in increased cleavage of CASP9 protein] (PMID 31256211)
- aucubin inhibits the reaction [the compound results in increased cleavage of CASP9 protein] (PMID 32504734)
- cyclohexyl carbamic acid 3'-carbamoylbiphenyl-3-yl ester inhibits the reaction [the compound results in increased cleavage of CASP9 protein] (PMID 31256211)
- Melatonin inhibits the reaction [the compound results in increased expression of CASP9 protein modified form] (PMID 35367536)
- Oleanolic Acid inhibits the reaction [the compound results in increased cleavage of CASP9 protein] (PMID 31306688)
- PARK7 protein affects the reaction [the compound results in increased cleavage of CASP9 protein] (PMID 36965608)
- PRMT3 protein affects the reaction [the compound results in increased cleavage of CASP9 protein] (PMID 31256211)
- Rosmarinic Acid inhibits the reaction [the compound results in increased activity of CASP9 protein] (PMID 21526214)
- salubrinal promotes the reaction [the compound results in increased cleavage of CASP9 protein] (PMID 21616140)
- [sarpogrelate co-treated with Carbidopa] inhibits the reaction [the compound results in increased cleavage of CASP9 protein] (PMID 34560070)
- sarpogrelate inhibits the reaction [the compound results in increased cleavage of CASP9 protein] (PMID 34560070)
- 2-tert-butylhydroquinone inhibits the reaction [the compound results in decreased activity of CAT protein] (PMID 32428544)
- 3-(5-(2,3-dichlorophenyl)-1H-tetrazol-1-yl)methylpyridine inhibits the reaction [the compound results in decreased activity of CAT protein] (PMID 25308879)
- astilbin inhibits the reaction [the compound results in decreased activity of CAT protein] (PMID 29471006)
- bicyclol inhibits the reaction [the compound results in decreased activity of CAT protein] (PMID 18956176)
- Carnosine inhibits the reaction [the compound results in decreased expression of CAT mRNA] (PMID 29191451)
- the compound inhibits the reaction [the compound results in decreased activity of CAT protein] (PMID 22987311)
- Hemin inhibits the reaction [the compound results in decreased activity of CAT protein] (PMID 27815112)
- pinitol inhibits the reaction [the compound results in decreased activity of CAT protein] (PMID 29752894)
- Resveratrol inhibits the reaction [the compound results in decreased activity of CAT protein] (PMID 28606469)
- Sodium Acetate inhibits the reaction [the compound results in decreased expression of CAT protein] (PMID 36372261)
- Thioctic Acid inhibits the reaction [the compound results in decreased expression of CAT mRNA] (PMID 21763304)
- [the compound co-treated with TNF protein] results in increased expression of CCL17 mRNA (PMID 23103562)
- [3-(4-dimethylamino-naphthalen-1-ylmethylene)-1,3-dihydro-indol-2-one co-treated with the compound] results in increased expression of CCL2 mRNA (PMID 34658261)
- 3-(5-(2,3-dichlorophenyl)-1H-tetrazol-1-yl)methylpyridine inhibits the reaction [the compound results in increased expression of CCL2 protein] (PMID 25308879)
- 4-methyl-N1-(3-phenylpropyl)benzene-1,2-diamine inhibits the reaction [the compound results in increased expression of CCL2 mRNA] (PMID 26546572)
- Carnosine inhibits the reaction [the compound results in increased expression of CCL2 mRNA] (PMID 29191451)
- [the compound co-treated with TNF protein] results in increased expression of CCL2 mRNA (PMID 23103562)
- NUMB protein affects the reaction [the compound results in increased expression of CCL2 mRNA] (PMID 32888910)
- pirinixic acid inhibits the reaction [the compound results in increased expression of CCL2 mRNA] (PMID 15814532)
- TIMD2 promotes the reaction [the compound results in increased expression of CCL2 mRNA] (PMID 20702592)
- [the compound co-treated with TNF protein] results in increased expression of CCL5 mRNA (PMID 23103562)
- pirinixic acid inhibits the reaction [the compound results in increased expression of CCL5 mRNA] (PMID 15814532)
- pirinixic acid inhibits the reaction [the compound results in increased expression of CCL5 protein] (PMID 15814532)
- TIMD2 promotes the reaction [the compound results in increased expression of CCL5 mRNA] (PMID 20702592)
- Caffeine inhibits the reaction [the compound results in increased expression of CCNB1 protein] (PMID 9098629)
- Chlorogenic Acid inhibits the reaction [the compound results in increased expression of CCND1 protein] (PMID 25043994)
- pirinixic acid inhibits the reaction [the compound results in increased expression of CCR1 mRNA] (PMID 15814532)
- pirinixic acid inhibits the reaction [the compound results in increased expression of CCR5 mRNA] (PMID 15814532)
- [Etoposide co-treated with the compound co-treated with Bleomycin] results in decreased expression of CCT8 protein (PMID 29733421)
- the compound inhibits the reaction [Benzo(a)pyrene results in increased expression of CD274 mRNA] (PMID 34437932)
- [the compound co-treated with Vinorelbine] results in decreased expression of CD40LG mRNA (PMID 21544650)
- [the compound co-treated with RELB mutant form co-treated with TNF protein] results in increased expression of CD83 mRNA (PMID 23625948)
- [the compound co-treated with RELB mutant form] results in increased expression of CDC42BPG mRNA (PMID 23625948)
- Quercetin inhibits the reaction [the compound results in decreased expression of CDH5 protein] (PMID 38490643)
- Caffeine inhibits the reaction [the compound results in increased expression of CDK1 protein] (PMID 9098629)

Compound: Cisplatin (MeSH D002945)
